Pathway: UDP-N-acetyl-alpha-D-glucosamine biosynthesis
Organism: Ligilactobacillus salivarius (strain UCC118) (Lactobacillus salivarius)

Class: Nucleotide-sugar biosynthesis

Sub-pathway: N-acetyl-alpha-D-glucosamine 1-phosphate from alpha-D-glucosamine 6-phosphate (route II)
Step 2 of 2: Bifunctional protein GlmU, gene glmU (LSL_0317), UniProt Q1WV55, EC 2.7.7.23, 2.3.1.157
  alpha-D-glucosamine 1-phosphate + acetyl-CoA = N-acetyl-alpha-D-glucosamine 1-phosphate + CoA + H(+) [RHEA:13725]
  N-acetyl-alpha-D-glucosamine 1-phosphate + UTP + H(+) = UDP-N-acetyl-alpha-D-glucosamine + diphosphate [RHEA:13509]
  Cofactors: Mg(2+)
  Location: Cytoplasm
  Function: Catalyzes the last two sequential reactions in the de novo biosynthetic pathway for UDP-N-acetylglucosamine (UDP-GlcNAc). The C-terminal domain catalyzes the transfer of acetyl group from acetyl coenzyme A to glucosamine-1-phosphate (GlcN-1-P) to produce N-acetylglucosamine-1-phosphate (GlcNAc-1-P), which is converted into UDP-GlcNAc by the transfer of uridine 5-monophosphate (from uridine 5-triphosphate), a reaction catalyzed by the N-terminal domain.
  Evidence for the pathway: by sequence model

Sub-pathway: UDP-N-acetyl-alpha-D-glucosamine from N-acetyl-alpha-D-glucosamine 1-phosphate
Step 1 of 1: Bifunctional protein GlmU, gene glmU (LSL_0317), UniProt Q1WV55, EC 2.7.7.23, 2.3.1.157
  alpha-D-glucosamine 1-phosphate + acetyl-CoA = N-acetyl-alpha-D-glucosamine 1-phosphate + CoA + H(+) [RHEA:13725]
  N-acetyl-alpha-D-glucosamine 1-phosphate + UTP + H(+) = UDP-N-acetyl-alpha-D-glucosamine + diphosphate [RHEA:13509]
  Cofactors: Mg(2+)
  Location: Cytoplasm
  Evidence for the pathway: by sequence model
